In SZ95 sebocytes, Sap inhibits cortisol and sebum production by regulating the 11Beta-HSD1/SREBP-1 pathway
Saponin from Tea (Camellia sinensis) Seed Meal Attenuates Cortisol-Induced Lipogenesis and Inflammation in Human Cells. Jian Li, et al. Molecules. 2025 Oct;30(19). PMC12525551, F8

In SZ95 sebocytes, Sap inhibits cortisol and sebum production by regulating the 11β-HSD1/SREBP-1 pathway. In NHEKs cells, Sap inhibits the production of inflammatory factors by regulating the 11β-HSD1/TLR2/NF-κB pathway

Candidate Homo sapiens genes, from OCR of the figure and alias matching: TLR2, FAS, TNF
